Organism: Homo sapiens

Receptors in cell-cell communication lists:
- NPR1 (Atrial natriuretic peptide receptor 1): listed by CellCall (via LIANA), CellChatDB (via LIANA), CellChatDB v2, CellPhoneDB (via LIANA), CellTalkDB, Cellinker (via LIANA), ConnectomeDB2025, Guide to Pharmacology (via LIANA), LIANA consensus, LRdb, NicheNet v1, NicheNet v2, OmniPath ligrecextra, Qiao 2014, Ramilowski 2015, connectomeDB2020, iTALK; NPR1 signalling; secreted signaling; KEGG: hsa04080; secreted ligand; literature supported; stimulation; PMID 29934641, 8700153, 29859763, 7901875, 1309330, 39261724, 15709752, 1660465
- NPR2 (Atrial natriuretic peptide receptor 2): listed by CellPhoneDB (via LIANA), CellTalkDB, Cellinker (via LIANA), ConnectomeDB2025, HPMR (via LIANA), LIANA consensus, LRdb, NicheNet v1, NicheNet v2, OmniPath ligrecextra, Qiao 2014, Ramilowski 2015, connectomeDB2020, iTALK; secreted ligand; literature supported; stimulation; PMID 26198319, 32196115, 32103204, 2570358, 1672777, 1309330, 1660465
- NPR3 (Atrial natriuretic peptide receptor 3): listed by CellPhoneDB (via LIANA), CellTalkDB, Cellinker (via LIANA), ConnectomeDB2025, LIANA consensus, LRdb, NicheNet v1, NicheNet v2, OmniPath ligrecextra, Qiao 2014, Ramilowski 2015, connectomeDB2020, iTALK; secreted ligand; literature supported; stimulation; PMID 1309330, 7901875, 11533490, 16870210, 1660465, 1672777
- DPP4 (Dipeptidyl peptidase 4): listed by CellPhoneDB (via LIANA), CellTalkDB, Cellinker (via LIANA), LIANA consensus, NicheNet v2; PMID 16254193
- FAP (Prolyl endopeptidase FAP): listed by Cellinker (via LIANA), LIANA consensus, NicheNet v2

Ligand: NPPB
Protein name: Natriuretic peptides B